Organism: Homo sapiens

Ligands in cell-cell communication lists:
TNFSF13 (Tumor necrosis factor ligand superfamily member 13): listed by Baccin 2019 (via LIANA), CellChatDB (via LIANA), CellChatDB v2, CellPhoneDB (via LIANA), CellPhoneDB v5, CellTalkDB, Cellinker (via LIANA), ConnectomeDB2025, EMBRACE (via LIANA), Guide to Pharmacology (via LIANA), HPMR (via LIANA), ICELLNET (via LIANA), ICELLNET v2, Kirouac 2010 (via LIANA), LIANA consensus, LRdb, NicheNet v1, NicheNet v2, OmniPath ligrecextra, Qiao 2014, Ramilowski 2015, connectomeDB2020, iTALK; APRIL signalling; secreted signaling; KEGG: hsa04060; Signaling by Tumor necrosis factor; ligand-receptor; Cytokine: TNF; plasma membrane; secreted ligand; literature supported; stimulation; PMID 11239407, 14764606, 10973284, 15846369, 30819903
TNFSF13B (Tumor necrosis factor ligand superfamily member 13B): listed by Baccin 2019 (via LIANA), CellChatDB (via LIANA), CellChatDB v2, CellPhoneDB (via LIANA), CellPhoneDB v5, CellTalkDB, Cellinker (via LIANA), ConnectomeDB2025, EMBRACE (via LIANA), Guide to Pharmacology (via LIANA), ICELLNET (via LIANA), ICELLNET v2, LIANA consensus, LRdb, NicheNet v1, NicheNet v2, OmniPath ligrecextra, Qiao 2014, Ramilowski 2015, connectomeDB2020, iTALK; BAFF signalling; secreted signaling; KEGG: hsa04060; Signaling by Tumor necrosis factor; ligand-receptor; Cytokine: TNF; plasma membrane; secreted ligand; literature supported; stimulation; PMID 11239407, 10973284, 10908663, 10801128, 12571250, 12721620, 17145710
CD70 (CD70 antigen): listed by CellPhoneDB (via LIANA), CellTalkDB, LIANA consensus; PMID 32103204
ANP32B (Acidic leucine-rich nuclear phosphoprotein 32 family member B): listed by Kirouac 2010 (via LIANA), OmniPath ligrecextra; stimulation
LY9 (T-lymphocyte surface antigen Ly-9): listed by NicheNet v2
NEGR1 (Neuronal growth regulator 1): listed by NicheNet v2
NTM (Neurotrimin): listed by NicheNet v2
beta-Sitostenone: listed by MetaLinksDB; metabolite binding; score 800
tumor necrosis factor (ligand) superfamily, member 13 (TNFSF13 / APRIL): listed by Kirouac 2010

Receptor: TNFRSF17
Protein name: Tumor necrosis factor receptor superfamily member 17